Reaction: trans-cinnamate,[reduced NADPH---hemoprotein reductase]:oxygen oxidoreductase (4-hydroxylating)
KEGG reaction R02253

Equation:
trans-Cinnamate + [Reduced NADPH---hemoprotein reductase] + Oxygen <=> 4-Coumarate + [Oxidized NADPH---hemoprotein reductase] + H2O

Compounds:
* H2O (C00001, H2O)
* Oxygen (C00007, O2)
* trans-Cinnamate (C00423, C9H8O2)
* 4-Coumarate (C00811, C9H8O3)
* [Reduced NADPH---hemoprotein reductase] (C03024)
* [Oxidized NADPH---hemoprotein reductase] (C03161)

Substrate-product pairs:
* trans-Cinnamate / 4-Coumarate (RC00490)

Pathways:
* Ubiquinone and other terpenoid-quinone biosynthesis (map00130)
* Phenylpropanoid biosynthesis (map00940)
* Metabolic pathways (map01100)
* Biosynthesis of secondary metabolites (map01110)
* Degradation of aromatic compounds (map01220)

Modules:
* Monolignol biosynthesis, phenylalanine/tyrosine => monolignol (M00039)
* Flavanone biosynthesis, phenylalanine => naringenin (M00137)

Enzymes:
* trans-cinnamate 4-monooxygenase (EC 1.14.14.91)

Orthologs:
* trans-cinnamate 4-monooxygenase (CYP73A, K00487): Arabidopsis C4H

Cross-references:
* RHEA: 10611
